Regulon: Mmwyl1_0910 regulon
Species: Hahella chejuensis KCTC 2396
Database: RegPrecise 3
Biological process: Metabolite transport
Regulator family: GntR/MocR
Regulator locus tag: HCH_00707
Regulog: Mmwyl1_0910 - Oceanospirillales/Alteromonadales
Regulator type: Transcription factor
Size: 1 genes in 1 operons
Method: comparative genomics reconstruction; positions are relative to the first gene's start codon

Regulated operons:
Operon gadB
  Site: AATTGTACTCT-(19)-TACTGTTATGC at -100 (score 7.4)
  gadB (HCH_00706): Aromatic-L-amino-acid decarboxylase (EC 4.1.1.28)
